Caption: Schematic diagram of Se@SiO2 NPs synthesis.
Paper: Porous Se@SiO2 Nanoparticles Enhance Wound Healing by ROS-PI3K/Akt Pathway in Dermal Fibroblasts and Reduce Scar Formation. Bo-Yu Yang, et al. Front Bioeng Biotechnol. 2022;10:852482. PMC8978548, F1
Pathway figure: Porous Se@SiO2 Nanoparticles Enhance Wound Healing by ROS-PI3K/Akt Pathway in Dermal Fibroblasts and Reduce Scar Formation
